strictosamide ketolactam (cpd32617) in ModelSEED biochemistry

formula C26H30N2O10, charge 0, mass 530.53; SMILES C=C[C@H]1[C@H](O[C@@H]2O[C@H](CO)[C@@H](O)[C@H](O)[C@H]2O)OC=C2C(=O)N3CCC(=O)c4ccccc4NC(=O)[C@@H]3C[C@H]21; InChIKey VRNUZAWFZDQEGN-DGYYCLGYSA-N

MetaCyc CPD-21263

Formed in:
- O2 + Strictosamide => strictosamide ketolactam (rxn42559)
Consumed in:
- O2 + 2 Reduced flavin + strictosamide ketolactam <=> 3 H2O + 2 H+ + 2 Flavin + Pumiloside (rxn47497)